Text mining of the figure suggests these Homo sapiens genes: AIMP2, POMGNT1, DUX4, DUX4L1, MAPK1, MAPK3, MAPK11, MAPK12, MAPK13, MAPK14, MAPK8, MAPK9, MAPK10, CRK, GRAP2, AHSA1, POLDIP2

Caption: Proposed DUX4 activation pathway, with p38 MAPK inhibition.Loss of epigenetic silencing results in the aberrant expression of the DUX4 gene. The p38 MAPK (α and β isoforms) regulates DUX4 expression, likely through phosphorylation of chromatin regulators. P38 inhibition by losmapimod reduces differentiation-induced DUX4 during early myogenesis, but in late myogenesis residual DUX4 expression persists despite p38 blockade
Paper: The recent clinical trial of losmapimod for the treatment of facioscapulohumeral muscular dystrophy. Robert J. Bloch, et al. Neuromuscul Disord. 2025 Jul;52(NA). PMC13150862, F1
Pathway figure: Proposed DUX4 activation pathway, with p38 MAPK inhibition
